MIBiG BGC0001308: simocyclinone D9, simocyclinone D10, simocyclinone D11

Organism: Streptomyces sp. NRRL B-24484 (NCBI taxon 1463833)
Biosynthetic class: PKS
Locus: NZ_JOAI01000014.1, positions 122669-150449
Annotation: completeness unknown, quality questionable, entry retired (Low quality entry).

Compounds
simocyclinone D9
simocyclinone D10
simocyclinone D11

Annotated genes
IE98_RS0115580: oxidoreductase. Derived by automated computational analysis using gene prediction method: Protein Homology.
IE98_RS0115585: short-chain dehydrogenase. Derived by automated computational analysis using gene prediction method: Protein Homology.

References: PMID 26566170